Diazepam
Gambusia holbrooki, Comparative Toxicogenomics Database, MeSH D003975

Diazepam results in increased activity of protein:
- GSR, SOD2 (PMID 18243307)
